Ptafr (MGI:MGI:106066)
Organism: Mus musculus
Type: Gene Ontology causal activity model

Annotated activities:
- Ptafr has lipopolysaccharide binding [PMID 9013981]
- Ptafr has lipopolysaccharide immune receptor activity [PMID 9013981]
- Ptafr acts causally upstream of or within cytokine production [PMID 14742561]
- Ptafr acts causally upstream of or within inflammatory response [PMID 14742561]
- Ptafr acts causally upstream of or within response to lipopolysaccharide [PMID 9013981]
- Ptafr acts causally upstream of or within inositol trisphosphate biosynthetic process [PMID 9013981]